oxybutynin
Homo sapiens, Comparative Toxicogenomics Database, MeSH C005419

Oxybutynin results in decreased activity of protein:
- ABCB11 (PMID 20829430)
- ABCB4 (PMID 28437613)
- CYP2C8 (PMID 15601807)

Oxybutynin results in decreased expression of mRNA:
- IL24, MET (PMID 32816093)

Oxybutynin results in increased expression of mRNA:
- SLPI (PMID 32816093)

Interactions in context:
- oxybutynin inhibits the reaction [Lipopolysaccharides results in increased expression of CCL2 mRNA] (PMID 38009396)
- oxybutynin inhibits the reaction [Lipopolysaccharides results in increased expression of CCL2 protein] (PMID 38009396)
- CES2 protein results in increased hydrolysis of oxybutynin (PMID 9300133)
- oxybutynin binds to and results in decreased activity of CHRM2 protein (PMID 15140916)
- oxybutynin binds to and results in decreased activity of CHRM3 protein (PMID 15140916)
- oxybutynin inhibits the reaction [Lipopolysaccharides results in increased expression of IL1B mRNA] (PMID 38009396)
- oxybutynin inhibits the reaction [Lipopolysaccharides results in increased expression of IL1B protein] (PMID 38009396)
- oxybutynin inhibits the reaction [Lipopolysaccharides results in increased expression of IL6 mRNA] (PMID 38009396)
- oxybutynin inhibits the reaction [Lipopolysaccharides results in increased expression of IL6 protein] (PMID 38009396)
- oxybutynin inhibits the reaction [Lipopolysaccharides results in increased expression of MMP2 mRNA] (PMID 38009396)
- oxybutynin inhibits the reaction [Lipopolysaccharides results in increased expression of MMP2 protein] (PMID 38009396)
- oxybutynin inhibits the reaction [Lipopolysaccharides results in increased expression of MMP9 mRNA] (PMID 38009396)
- oxybutynin inhibits the reaction [Lipopolysaccharides results in increased expression of MMP9 protein] (PMID 38009396)
- oxybutynin inhibits the reaction [Lipopolysaccharides results in increased expression of NOS2 mRNA] (PMID 38009396)
- oxybutynin inhibits the reaction [Lipopolysaccharides results in increased expression of NOS2 protein] (PMID 38009396)
- oxybutynin inhibits the reaction [Lipopolysaccharides results in increased phosphorylation of RELA protein] (PMID 38009396)
- oxybutynin inhibits the reaction [SLC22A2 protein results in increased uptake of 4-(4-dimethylaminostyryl)-1-methylpyridinium] (PMID 21599003)
- oxybutynin inhibits the reaction [Lipopolysaccharides results in increased expression of TLR4 protein] (PMID 38009396)
- oxybutynin inhibits the reaction [Lipopolysaccharides results in increased expression of TNF mRNA] (PMID 38009396)
- oxybutynin inhibits the reaction [Lipopolysaccharides results in increased expression of TNF protein] (PMID 38009396)

Effects on cell and tissue processes:
- oxybutynin inhibits the reaction [[Lipopolysaccharides results in increased lipid oxidation] which results in increased abundance of Malondialdehyde], in Urinary Bladder, Epithelial Cells, Cell Line, Tumor (PMID 38009396)
- oxybutynin inhibits the reaction [[Lipopolysaccharides results in increased nitric oxide metabolic process] which results in increased abundance of Nitric Oxide], in Urinary Bladder, Epithelial Cells, Cell Line, Tumor (PMID 38009396)
- oxybutynin inhibits the reaction [[Lipopolysaccharides results in increased reactive oxygen species metabolic process] which results in increased abundance of Reactive Oxygen Species], in Urinary Bladder, Epithelial Cells, Cell Line, Tumor (PMID 38009396)
